MNXR150661: (-)-9beta-pimara-7,15-diene monooxygenase

Reaction: 9beta-pimara-7,15-diene (MNXM1807) + a reduced flavin (MNXM728238) + O2 (MNXM735438) = 9beta-pimara-7,15-dien-19-ol (MNXM2961) + an oxidized flavin (MNXM729100) + H2O (WATER)
Not balanced or not checked.
Compounds:
- 9beta-pimara-7,15-diene (MNXM1807; chebi:50067), C20H32, charge 0, SMILES C=C[C@]1(C)CC[C@@H]2C(=CC[C@H]3C(C)(C)CCC[C@]23C)C1
- a reduced flavin (MNXM728238; chebi:62787), C12H11N4O2*, charge 0, SMILES [*]N1C2=CC(C)=C(C)C=C2NC2=C1NC(=O)NC2=O
- O2 (MNXM735438; chebi:15379), O2, charge 0, SMILES O=O
- 9beta-pimara-7,15-dien-19-ol (MNXM2961; chebi:63656), C20H32O, charge 0, SMILES C=C[C@]1(C)CC[C@@H]2C(=CC[C@H]3[C@@](C)(CO)CCC[C@]23C)C1
- an oxidized flavin (MNXM729100; chebi:60531), C12H8N4O2*, charge -1, SMILES [*]N1C2=CC(C)=C(C)C=C2N=C2C(=O)[N-]C(=O)N=C21
- H2O (WATER; mnx:WATER), H2O, charge 0, SMILES [H]O[H]

The same reaction in each source database:
- MetaCyc RXN-12880 ((-)-9beta-pimara-7,15-diene monooxygenase): (-)-9beta-pimara-7,15-diene + dioxygen + a reduced [NADPH-hemoprotein reductase] => (-)-9beta-pimara-7,15-dien-19-ol + an oxidized [NADPH-hemoprotein reductase] + H2O
